NR1I3 (nuclear receptor subfamily 1 group I member 3)
Homo sapiens, CollecTRI2

Regulator class: DNA-binding transcription factor
Content: signed links from curated resources and from text mining of abstracts (ExTRI2); counts in brackets are statements of an increase or a decrease

Activated targets (159):
- ABCB1: ExTRI2, GEREDB (22 up, 3 down); PMID 16006237, 18334180, 36212403, 23340159, 30841439, 15761118, 24019224, 23532932 and 16 more
- ABCB4: ExTRI2 (5 up, 0 down); PMID 24019224, 20547735, 32776310, 12065443, 16621935
- ABCC2: ExTRI2, GEREDB (11 up, 0 down); PMID 15833929, 11706036, 18334180, 20547735, 24214834, 27155371, 19661216, 15726644 and 6 more
- ABCC3: ExTRI2, GEREDB (13 up, 1 down); PMID 12695338, 15833929, 11752103, 12124310, 30841439, 14570762, 14705863, 16449384 and 1 more
- ABCC4: ExTRI2, GEREDB (4 up, 0 down); PMID 15833929, 21296199, 21359593, 17627975, 28970358
- ABCC5: ExTRI2; PMID 37476954
- ABCG2: ExTRI2 (4 up, 0 down); PMID 22093699, 36212403, 23340159, 32077332
- ABCG8: ExTRI2; PMID 28283178
- AKR1B10: ExTRI2 (3 up, 0 down); PMID 19542321, 23660342
- AKR1D1: ExTRI2; PMID 23660342
- AKT1: ExTRI2 (2 up, 0 down); PMID 29890134
- ALAS1 (5'-aminolevulinate synthase 1): ExTRI2; PMID 17298222, 28903501, 15793285
- ALB: ExTRI2; PMID 27780834
- ALDH1A1: ExTRI2 (2 up, 0 down); PMID 27709017
- AQP1: ExTRI2; PMID 20061857
- B3GAT2: ExTRI2; PMID 23327618, 25835148, 27681103
- BCL6: ExTRI2; PMID 36860911
- BMAL1: ExTRI2; PMID 28862300
- CCL19: ExTRI2; PMID 37853185
- CCND1: ExTRI2 (4 up, 0 down); PMID 23684557, 35305226, 24769335
- CCR7: ExTRI2; PMID 30975603
- CD247: ExTRI2; PMID 26673145
- CD274: ExTRI2 (10 up, 2 down); PMID 35078921, 35317524, 38216766, 35738799, 34408922, 28868758, 32792499, 32684339 and 5 more
- CD28 (CD28 molecule): ExTRI2; PMID 37669115
- CD40LG: ExTRI2; PMID 37947658
- CD58: ExTRI2; PMID 35881486
- CD69: ExTRI2 (2 up, 0 down); PMID 35017485, 29346301
- CD80: ExTRI2; PMID 36761733
- CDC20: ExTRI2; PMID 22698814
- CDK1: ExTRI2; PMID 22698814
- CES2: ExTRI2 (5 up, 0 down); PMID 19359405, 22204136, 22429928
- CES3: ExTRI2; PMID 22429928
- COL1A2: ExTRI2; PMID 25155144
- CTNNB1 (catenin beta 1): ExTRI2 (2 up, 0 down); PMID 32339513
- CXADR: ExTRI2; PMID 25505573
- CXCL10: ExTRI2; PMID 29296542
- CXCL11: ExTRI2; PMID 29399394
- CXCR3: ExTRI2; PMID 36474002
- CYP1A1 (cytochrome P450 family 1 subfamily A member 1): ExTRI2 (7 up, 1 down); PMID 19682433, 22698814, 36145217, 22287322, 18978342, 17637504, 27594096, 21787672
- CYP1A2: ExTRI2 (10 up, 3 down); PMID 36740553, 22698814, 27434302, 19682433, 17618724, 15272053, 33041817, 23948738 and 3 more
- CYP21A2 (cytochrome P450 family 21 subfamily A member 2): ExTRI2 (8 up, 1 down); PMID 12573483, 22503787, 16508121, 12464260, 15358766, 12181440, 12948398, 24114688 and 8 more
- CYP24A1: ExTRI2, GEREDB, NTNU Curated (3 up, 0 down); PMID 18981260, 17585873
- CYP2A13: ExTRI2 (8 up, 0 down); PMID 12049174, 34880749, 18940178, 16919048, 16635107, 24194512, 19041682
- CYP2A6: ExTRI2; PMID 19702528, 16857725
- CYP2B6: ExTRI2, TRRUST, SIGNOR, GEREDB, NTNU Curated (100 up, 4 down); PMID 19702527, 19928584, 18303024, 19041682, 18677425, 9742082, 11256950, 16623664 and 84 more
- CYP2B7P: ExTRI2 (17 up, 1 down); PMID 15000748, 27074912, 24368200, 17341620, 23652202, 11868391, 18362160, 12130690 and 10 more
- CYP2C18: ExTRI2, GEREDB (5 up, 0 down); PMID 20371638, 18794335, 32794202, 31170421
- CYP2C19: ExTRI2, HTRI, NTNU Curated (5 up, 1 down); PMID 12869636, 29718219, 27440862, 33890704, 14705859, 12130704
- CYP2C8: ExTRI2, NTNU Curated (4 up, 0 down); PMID 15155833, 15933212, 17637504, 11181490, 20214592, 29802934
- CYP2C9: ExTRI2, TRRUST, GEREDB, NTNU Curated (28 up, 2 down); PMID 15919766, 16749864, 20167002, 19702536, 12181452, 19202563, 18552123, 21210253 and 20 more
- CYP2S1: ExTRI2; PMID 21970748
- CYP3A4: ExTRI2, GEREDB, NTNU Curated (101 up, 11 down); PMID 20580705, 18677425, 12514743, 18805405, 12130689, 17392393, 21422673, 35417848 and 97 more
- CYP3A5: ExTRI2, NTNU Curated (3 up, 0 down); PMID 15252010, 21787672, 33348024
- CYP3A7 (cytochrome P450 family 3 subfamily A member 7): ExTRI2; PMID 31673501, 24144921
- CYP4A11: ExTRI2 (3 up, 2 down); PMID 22698814, 11752199, 27413110, 25092647, 23948738, 19708687
- CYP4F3: ExTRI2 (7 up, 0 down); PMID 31270214, 18778245, 15761118, 23539296, 15591315, 33041817, 31436536, 12485946 and 2 more
- DCN: ExTRI2; PMID 29158532
- DEFB1: ExTRI2 (2 up, 0 down); PMID 30100908
- DHCR24: ExTRI2 (4 up, 0 down); PMID 22101211
- DIO3: ExTRI2 (7 up, 0 down); PMID 28541575, 32449699, 23091169, 24690595
- DLK1: ExTRI2 (6 up, 0 down); PMID 28541575, 36002393, 23091169, 24690595
- DR1: ExTRI2; PMID 17355985
- E2F1: ExTRI2; PMID 23684557
- EDN1: NTNU Curated; PMID 12631065
- EPO: ExTRI2; PMID 23528251
- ERBB2: ExTRI2 (2 up, 0 down); PMID 36875891, 34868903, 34839348, 7715662, 33320196, 37047817, 7715794, 31883066 and 9 more
- FASLG: ExTRI2; PMID 25576337
- FGF19: ExTRI2; PMID 28756207, 26984780
- FNDC5: ExTRI2; PMID 27007446
- FOXM1: ExTRI2, NTNU Curated (6 up, 0 down); PMID 18798339, 21705713, 26948495, 31394088, 31170421, 21173431, 21827731
- FOXP3: ExTRI2 (2 up, 0 down); PMID 37224732, 36865264
- G6PC1: ExTRI2; PMID 22296760, 23231652, 26455953
- GADD45B: ExTRI2, GEREDB (9 up, 0 down); PMID 20404936, 18362160, 30442521, 17557908, 21698271, 23684557, 16231353, 37746289
- GPC1: ExTRI2; PMID 32228854
- GPC3: ExTRI2; PMID 31522780, 25320357, 35570170, 36640111, 35529677, 35572194, 33833049, 36691969
- GPT: ExTRI2; PMID 16950832
- GREM1: ExTRI2; PMID 32572171
- GRIN1: ExTRI2; PMID 18362160
- GSG1L: ExTRI2; PMID 27010727
- GSTM1 (glutathione S-transferase mu 1): ExTRI2; PMID 31181217
- GZMB: ExTRI2 (3 up, 0 down); PMID 32015548, 28850063, 33068914
- HAVCR2: ExTRI2 (2 up, 0 down); PMID 34450537
- HLA-G: ExTRI2; PMID 34201079
- HMOX1 (heme oxygenase 1): ExTRI2; PMID 23528251
- HOXB7: ExTRI2; PMID 32534105
- ICAM1: ExTRI2 (2 up, 0 down); PMID 33072116, 32995483, 34341066, 27882353, 29025766
- IFNG: ExTRI2 (3 up, 2 down); PMID 33462140, 28082401, 37248395, 29975720, 37556118
- IKBKE: ExTRI2 (2 up, 0 down); PMID 30102401
- IL10: ExTRI2 (2 up, 2 down); PMID 33828301, 22754764
- IL18 (interleukin 18): ExTRI2 (2 up, 0 down); PMID 28954221, 36951942
- IL1B: ExTRI2; PMID 30668429
- IL2: ExTRI2 (3 up, 0 down); PMID 21326215, 35903149, 31934091, 20944680
- IL2RA: ExTRI2; PMID 29346301, 31677604
- IL6: ExTRI2 (5 up, 0 down); PMID 29808007, 32523801, 37947658, 26660684
- IL7 (interleukin 7): ExTRI2; PMID 37853185
- IL7R: ExTRI2; PMID 33439295
- INSIG1: ExTRI2 (4 up, 0 down); PMID 18187584
- ITGB7 (integrin subunit beta 7): ExTRI2 (3 up, 0 down); PMID 31847470, 34219089, 29106400
- KCNK1: ExTRI2; PMID 23291559
- KEAP1: ExTRI2; PMID 31461945
- KRT20 (keratin 20): ExTRI2 (2 up, 0 down); PMID 35127255, 28857075, 27197068, 33762438, 36251156, 33154041
- LAMP1: ExTRI2 (4 up, 0 down); PMID 33068914, 35017485, 37370779, 24438073
- MAPK1: ExTRI2; PMID 16957308
- MCL1: ExTRI2, GEREDB (6 up, 0 down); PMID 19433268, 16799968, 31170421
- MDM2: ExTRI2 (6 up, 0 down); PMID 15831521, 20816995, 18331826, 23684557, 31170421, 17557908
- MGMT (O-6-methylguanine-DNA methyltransferase): ExTRI2; PMID 24959746
- MKI67: ExTRI2; PMID 31170421
- MPO: ExTRI2; PMID 30668429
- MYC: ExTRI2 (5 up, 0 down); PMID 34097921, 18798339, 30102401, 32339513, 32711027, 31170421
- NEDD4: ExTRI2; PMID 31394088
- NEFL: ExTRI2; PMID 35042236
- NFATC1: ExTRI2; PMID 33188139
- NFE2L2: ExTRI2 (3 up, 0 down); PMID 30203046, 8828015
- NQO1 (NAD(P)H quinone dehydrogenase 1): ExTRI2 (2 up, 1 down); PMID 17353348, 16449384, 18474683
- NR3C1: ExTRI2; PMID 19047470
- PAPSS2: ExTRI2 (3 up, 0 down); PMID 17993606, 14742670
- PCNA: ExTRI2 (2 up, 0 down); PMID 31170421, 18268477
- PDCD1 (programmed cell death 1): ExTRI2 (4 up, 2 down); PMID 26811520, 32015548, 33439295, 33188139, 35613652, 33495835, 32772342
- PGP: ExTRI2 (2 up, 0 down); PMID 26053941, 28970358
- PKM: ExTRI2; PMID 27530923
- PNPLA3: ExTRI2; PMID 27180240
- PPARA: ExTRI2; PMID 19708687
- PPARG: ExTRI2; PMID 30363699
- PPIG (peptidylprolyl isomerase G): ExTRI2 (3 up, 0 down); PMID 19041682, 33336382, 22466549, 27036855
- PRDX5 (peroxiredoxin 5): ExTRI2; PMID 26801175
- PRKAA2: ExTRI2; PMID 17032173
- PRL: ExTRI2 (6 up, 0 down); PMID 21672546, 15833929, 12923173
- RAP1A (RAP1A, member of RAS oncogene family): ExTRI2; PMID 21103944
- RUNX2: ExTRI2; PMID 23583750
- SHBG: ExTRI2 (5 up, 0 down); PMID 29555933, 28947831
- SI: ExTRI2; PMID 33154041
- SIRT1: ExTRI2; PMID 37612419
- SLC10A2: ExTRI2; PMID 28283178
- SLC13A2: ExTRI2; PMID 37499997
- SLC35A2: ExTRI2 (2 up, 0 down); PMID 19525444, 19144771
- SLC3A1: ExTRI2; PMID 32873097
- SLC51B: ExTRI2 (2 up, 0 down); PMID 24264050, 28283178
- SLCO1A2: ExTRI2 (5 up, 1 down); PMID 15919853, 12695338, 28393244, 11752118
- SLCO1B1 (solute carrier organic anion transporter family member 1B1): ExTRI2, GEREDB (4 up, 0 down); PMID 12695338, 38132446, 15684063, 15986414, 14705859, 11961056
- SP7: ExTRI2; PMID 23583750
- SPON1 (spondin 1): ExTRI2; PMID 27010727
- STAT3: ExTRI2; PMID 35305226
- STC1: ExTRI2; PMID 15923393
- SULT1E1 (sulfotransferase family 1E member 1): ExTRI2 (7 up, 0 down); PMID 21698271, 32193417, 30025153
- SULT2A1 (sulfotransferase family 2A member 1): ExTRI2 (7 up, 2 down); PMID 33643408, 15004031, 15986414, 17595319, 31181217, 24038886, 15198932, 16399349
- TCF7: ExTRI2; PMID 36860911
- THRSP: ExTRI2, GEREDB (4 up, 0 down); PMID 20185760, 23348573
- TIMP1: ExTRI2; PMID 16950832
- TNFRSF17: ExTRI2 (2 up, 0 down); PMID 29421983, 31558469, 34893771, 23344265, 32770147, 34322356, 34582835, 31379824 and 18 more
- TNFSF10: ExTRI2; PMID 21455254
- TP53: ExTRI2; PMID 35126471
- TPM2: ExTRI2; PMID 21826054
- TUBA8: ExTRI2; PMID 21872825
- UGT1A1: ExTRI2, HTRI, TRRUST, SIGNOR, DoRothEA_A (44 up, 3 down); PMID 11343253, 18172616, 33154041, 21672546, 15004031, 19541828, 19631232, 33041817 and 32 more
- UGT1A3: ExTRI2; PMID 24641623
- UGT1A4: ExTRI2; PMID 24641623
- VEGFA (vascular endothelial growth factor A): ExTRI2; PMID 23528251
- WT1: ExTRI2; PMID 27924074, 37214945, 24959746, 37635172
- YAP1 (Yes1 associated transcriptional regulator): ExTRI2; PMID 33777678

Repressed targets (60):
- NPLOC4 (NPL4 homolog, ubiquitin recognition factor): ExTRI2; PMID 33328215
- SLC13A5 (solute carrier family 13 member 5): ExTRI2; PMID 34943889
- PCK1 (phosphoenolpyruvate carboxykinase 1): ExTRI2 (1 up, 1 down); PMID 22296760, 16492670, 23231652, 31449830
- GADD45A (growth arrest and DNA damage inducible alpha): ExTRI2 (2 up, 1 down); PMID 16231353
- BAK1 (BCL2 antagonist/killer 1): ExTRI2 (1 up, 1 down); PMID 16799968
- CD19 (CD19 molecule): ExTRI2 (0 up, 3 down); PMID 29421983, 34322356, 30031396, 36636644, 35071407, 28025978, 25999455, 27262700 and 56 more
- CARS1 (cysteinyl-tRNA synthetase 1): ExTRI2; PMID 38184596, 33333026
- FOXO1 (forkhead box O1): ExTRI2, NTNU Curated (0 up, 7 down); PMID 24769335, 23231652, 29890134
- P4HB (prolyl 4-hydroxylase subunit beta): ExTRI2; PMID 7556891
- CYP7A1 (cytochrome P450 family 7 subfamily A member 1): ExTRI2 (1 up, 3 down); PMID 16492670, 28283178, 19341445
- AHR (aryl hydrocarbon receptor): ExTRI2 (1 up, 1 down); PMID 25489928, 26215100
- PPP1R12A (protein phosphatase 1 regulatory subunit 12A): ExTRI2; PMID 28165252
- PTH (parathyroid hormone): ExTRI2 (0 up, 2 down); PMID 8780248, 9203998, 8853437, 9379113, 15781990, 17636005
- TNF (tumor necrosis factor): ExTRI2 (2 up, 2 down); PMID 30668429, 37499997, 33462140, 30651288
- ADORA2A (adenosine A2a receptor): ExTRI2 (1 up, 1 down); PMID 32289340, 28165340
- CAT (catalase): ExTRI2; PMID 30668429
- RELA (RELA proto-oncogene, NF-kB subunit): ExTRI2; PMID 33328215
- CDKN1A (cyclin dependent kinase inhibitor 1A): ExTRI2, NTNU Curated (1 up, 8 down); PMID 24769335, 29890134, 18331826
- FOS (Fos proto-oncogene, AP-1 transcription factor subunit): ExTRI2 (1 up, 1 down); PMID 22698814, 23684557
- MUC16 (mucin 16, cell surface associated): ExTRI2 (0 up, 2 down); PMID 37214945, 37635172
- NPY (neuropeptide Y): ExTRI2; PMID 15219769
- VCAM1 (vascular cell adhesion molecule 1): ExTRI2 (1 up, 1 down); PMID 34502180
- CYP2E1 (cytochrome P450 family 2 subfamily E member 1): ExTRI2; PMID 33041817, 36403809, 16273607
- COL1A1 (collagen type I alpha 1 chain): ExTRI2; PMID 24086569
- APOA1 (apolipoprotein A1): ExTRI2, NTNU Curated (0 up, 6 down); PMID 18441373
- TNFRSF8 (TNF receptor superfamily member 8): ExTRI2 (0 up, 2 down); PMID 36994939, 33287637, 28857075
- FOXA2 (forkhead box A2): ExTRI2; PMID 18159929
- PDX1 (pancreatic and duodenal homeobox 1): ExTRI2; PMID 32534105
- APOC3 (apolipoprotein C3): ExTRI2; PMID 12021280, 17892483
- CD38 (CD38 molecule): ExTRI2 (1 up, 1 down); PMID 30185706, 37171449, 34322356, 37485647, 37055320
- NOS2 (nitric oxide synthase 2): ExTRI2 (0 up, 2 down); PMID 11891851, 33424619
- CA9 (carbonic anhydrase 9): ExTRI2; PMID 20889925, 30272343, 34411731, 28082983, 27377533, 35326544
- BCL11B (BCL11 transcription factor B): ExTRI2 (0 up, 2 down); PMID 31479431
- CFTR (CF transmembrane conductance regulator): ExTRI2 (0 up, 2 down); PMID 30841439
- ACAT1 (acetyl-CoA acetyltransferase 1): ExTRI2; PMID 32181327
- ABCG5 (ATP binding cassette subfamily G member 5): ExTRI2 (1 up, 1 down); PMID 28283178, 21145854
- ACTA2 (actin alpha 2, smooth muscle): ExTRI2; PMID 29272018
- EBAG9 (estrogen receptor binding site associated antigen 9): ExTRI2; PMID 35821635
- MME (membrane metalloendopeptidase): ExTRI2; PMID 22698814
- CYBA (cytochrome b-245 alpha chain): ExTRI2; PMID 26173411
- CD86 (CD86 molecule): ExTRI2 (0 up, 2 down); PMID 37561596, 36865264
- MIR122 (microRNA 122): ExTRI2 (0 up, 7 down); PMID 28095325, 26171734
- COL3A1 (collagen type III alpha 1 chain): ExTRI2; PMID 24086569
- HOXA5 (homeobox A5): ExTRI2; PMID 32534105
- CYP2D6 (cytochrome P450 family 2 subfamily D member 6 (gene/pseudogene)): ExTRI2 (1 up, 1 down); PMID 17637504, 27434302
- AADAC (arylacetamide deacetylase): ExTRI2 (1 up, 1 down); PMID 22429928
- PON1 (paraoxonase 1): ExTRI2 (0 up, 2 down); PMID 22653878
- UGT1A6 (UDP glucuronosyltransferase family 1 member A6): ExTRI2 (0 up, 2 down); PMID 31673501, 19525444, 16399343, 32563148
- NCF1 (neutrophil cytosolic factor 1): ExTRI2; PMID 26173411
- ABCC6 (ATP binding cassette subfamily C member 6): ExTRI2, GEREDB (1 up, 1 down); PMID 15833929, 27818994
- NR1I2 (nuclear receptor subfamily 1 group I member 2): ExTRI2 (2 up, 3 down); PMID 30414935, 28289823, 33041817, 31436536, 29420809
- PPARGC1A (PPARG coactivator 1 alpha): ExTRI2 (0 up, 2 down); PMID 26407237, 18159929
- BCL2 (BCL2 apoptosis regulator): ExTRI2 (1 up, 1 down); PMID 31170421, 16799968, 37499997, 19433268
- CD79A (CD79a molecule): ExTRI2; PMID 34587230
- CCN4 (cellular communication network factor 4): ExTRI2; PMID 24690595
- HNF4A (hepatocyte nuclear factor 4 alpha): ExTRI2, NTNU Curated (2 up, 10 down); PMID 16492670, 26171734, 19708687, 16799975, 22296760, 18303024, 23231652
- UGT2B7 (UDP glucuronosyltransferase family 2 member B7): ExTRI2, NTNU Curated (0 up, 9 down); PMID 21415305
- BAX (BCL2 associated X, apoptosis regulator): ExTRI2 (1 up, 2 down); PMID 16799968, 37499997
- IDO1 (indoleamine 2,3-dioxygenase 1): ExTRI2; PMID 33737337
- ESR1 (estrogen receptor 1): ExTRI2 (2 up, 3 down); PMID 12114525, 17341619

Targets with no sign in the literature, given a positive sign by the database's default rules (116):
- BST2 (bone marrow stromal cell antigen 2): ExTRI2; PMID 37335916
- KDR (kinase insert domain receptor): ExTRI2; PMID 22291136, 36384203, 27909701, 37438548, 32977646, 20978347
- EPHB4 (EPH receptor B4): ExTRI2; PMID 34123382
- CD276 (CD276 molecule): ExTRI2; PMID 36875891, 30655315, 34868903, 7715514, 33320196, 7715662, 33531429, 37660142 and 2 more
- CTSE (cathepsin E): ExTRI2, GEREDB; PMID 17888866
- FOLH1 (folate hydrolase 1): ExTRI2; PMID 33659784, 25358763
- IL13RA2 (interleukin 13 receptor subunit alpha 2): ExTRI2; PMID 36875891, 9165357, 28029927, 36968221, 7715662, 33320196, 22966020
- GPC2 (glypican 2): ExTRI2; PMID 34195677
- KLRC1 (killer cell lectin like receptor C1): ExTRI2; PMID 37645216, 29980239
- IL6R (interleukin 6 receptor): ExTRI2; PMID 33414408
- CD44 (CD44 molecule (IN blood group)): ExTRI2; PMID 34680456
- IL13RA1 (interleukin 13 receptor subunit alpha 1): ExTRI2; PMID 36968221
- BPIFA1 (BPI fold containing family A member 1): ExTRI2; PMID 32405534
- TM4SF1 (transmembrane 4 L six family member 1): ExTRI2; PMID 36739093
- ALK (ALK receptor tyrosine kinase): ExTRI2; PMID 36396552, 28676342
- CD5 (CD5 molecule): ExTRI2; PMID 34274536
- VTCN1 (V-set domain containing T cell activation inhibitor 1): ExTRI2; PMID 34868903
- FN1 (fibronectin 1): ExTRI2; PMID 37586774, 35918123, 33355188
- KLC1 (kinesin light chain 1): ExTRI2; PMID 29421983
- CEACAM3 (CEA cell adhesion molecule 3): ExTRI2; PMID 31883066
- HSPA5 (heat shock protein family A (Hsp70) member 5): ExTRI2; PMID 35990606, 37992682
- ALPP (alkaline phosphatase, placental): ExTRI2; PMID 32472757
- FCER2 (Fc epsilon receptor II): ExTRI2; PMID 21406718
- PLAUR (plasminogen activator, urokinase receptor): ExTRI2; PMID 37841853
- ALPG (alkaline phosphatase, germ cell): ExTRI2; PMID 33910981
- CD70 (CD70 molecule): ExTRI2; PMID 33481629, 37784417
- CDCP1 (CUB domain containing protein 1): ExTRI2; PMID 36495368
- MUC1 (mucin 1, cell surface associated): ExTRI2; PMID 28405515, 31883066, 23295316, 36396553, 37660477
- CD4 (CD4 molecule): ExTRI2; PMID 29348865
- TACSTD2 (tumor associated calcium signal transducer 2): ExTRI2; PMID 37217069
- FLT3 (fms related receptor tyrosine kinase 3): ExTRI2; PMID 29472720, 37379267
- CD37 (CD37 molecule): ExTRI2; PMID 30089630
- FOXO3 (forkhead box O3): ExTRI2; PMID 30102401
- KIT (KIT proto-oncogene, receptor tyrosine kinase): ExTRI2; PMID 38022523
- SDC1 (syndecan 1): ExTRI2; PMID 29421983, 30185706, 34322356, 28233151
- FAP (fibroblast activation protein alpha): ExTRI2; PMID 37251405, 35972732
- IL3RA (interleukin 3 receptor subunit alpha): ExTRI2; PMID 37442676, 34372571, 36162920, 29077054, 27138041, 35484100, 26740053, 37645216
- EPCAM (epithelial cell adhesion molecule): ExTRI2; PMID 31036555, 38067255, 22310931, 34341066, 32923168, 25636521, 26310246
- PCK2 (phosphoenolpyruvate carboxykinase 2, mitochondrial): ExTRI2; PMID 26455953
- MET (MET proto-oncogene, receptor tyrosine kinase): ExTRI2; PMID 31524233, 37377890, 32772342, 35403606
- STEAP1 (STEAP family member 1): ExTRI2; PMID 35860008, 37909017, 38203757
- SLC3A2 (solute carrier family 3 member 2): ExTRI2; PMID 34112739
- DLL3 (delta like canonical Notch ligand 3): ExTRI2; PMID 36692420
- ACOX1 (acyl-CoA oxidase 1): GEREDB; PMID 10660604
- FOLR2 (folate receptor beta): ExTRI2; PMID 25887778
- BDNF (brain derived neurotrophic factor): GEREDB; PMID 18198284
- INSIG2 (insulin induced gene 2): ExTRI2; PMID 20005886
- OR2H1 (olfactory receptor family 2 subfamily H member 1): ExTRI2; PMID 35499393
- CD79B (CD79b molecule): ExTRI2; PMID 38007239
- PRAME (PRAME nuclear receptor transcriptional regulator): ExTRI2; PMID 35984639
- ROBO4 (roundabout guidance receptor 4): ExTRI2; PMID 35740295
- PMAIP1 (phorbol-12-myristate-13-acetate-induced protein 1): ExTRI2; PMID 35370290
- IKZF2 (IKAROS family zinc finger 2): ExTRI2; PMID 33328215
- TP53INP1 (tumor protein p53 inducible nuclear protein 1): ExTRI2; PMID 30421125
- FCGR2B (Fc gamma receptor IIb): ExTRI2; PMID 34530888
- CD33 (CD33 molecule): ExTRI2; PMID 37442676, 34531250, 29077054, 30539529, 32526203
- CSPG4 (chondroitin sulfate proteoglycan 4): ExTRI2; PMID 31195686, 33481629, 26190756, 31426437, 20395199, 37993874, 24334762, 29676233
- IDH2 (isocitrate dehydrogenase (NADP(+)) 2): ExTRI2; PMID 34489470
- DHPS (deoxyhypusine synthase): ExTRI2; PMID 31236583
- F3 (coagulation factor III, tissue factor): ExTRI2; PMID 32071339
- CD22 (CD22 molecule): ExTRI2; PMID 37817249, 28857075, 33762438, 37206593, 27689397, 23734316, 36768478, 37821931
- PTK7 (protein tyrosine kinase 7 (inactive)): ExTRI2; PMID 34475869
- MS4A1 (membrane spanning 4-domains A1): ExTRI2; PMID 34706886
- ERBB3 (erb-b2 receptor tyrosine kinase 3): ExTRI2; PMID 34868903
- ABCC1 (ATP binding cassette subfamily C member 1 (ABCC1 blood group)): ExTRI2; PMID 15833929
- EGFR (epidermal growth factor receptor): ExTRI2; PMID 36890859, 29415996, 31883066, 28784559, 23633926, 37282786, 23032741, 29685162
- MAGEA4 (MAGE family member A4): ExTRI2; PMID 37894816
- TPBG (trophoblast glycoprotein): ExTRI2; PMID 29239915
- SQLE (squalene epoxidase): ExTRI2; PMID 12464260
- MUC3A (mucin 3A, cell surface associated): ExTRI2; PMID 30260046
- PSCA (prostate stem cell antigen): ExTRI2; PMID 28405515, 24694017, 24438073, 21843265, 37660477
- NCR3LG1 (natural killer cell cytotoxicity receptor 3 ligand 1): ExTRI2; PMID 34659898
- TLE4 (TLE family member 4, transcriptional corepressor): ExTRI2; PMID 33328215
- ANKRD36B (ankyrin repeat domain 36B): ExTRI2; PMID 20395199
- L1CAM (L1 cell adhesion molecule): ExTRI2; PMID 3991063
- CD99 (CD99 molecule (Xg blood group)): ExTRI2; PMID 10259886
- CCR5 (C-C motif chemokine receptor 5): ExTRI2; PMID 36680242, 28345004
- CD74 (CD74 molecule): ExTRI2; PMID 37740214
- ANTXR1 (ANTXR cell adhesion molecule 1): ExTRI2; PMID 30260046
- ROR1 (ROR family WNT receptor 1): ExTRI2; PMID 25355068, 30889382, 35892876
- GFRA4 (GDNF family receptor alpha 4): ExTRI2; PMID 33614919
- CDH17 (cadherin 17): ExTRI2; PMID 35314826
- CRP (C-reactive protein): ExTRI2; PMID 10430487
- CD72 (CD72 molecule): ExTRI2; PMID 38007238
- CD2 (CD2 molecule): ExTRI2; PMID 37947048
- GADD45G (growth arrest and DNA damage inducible gamma): ExTRI2; PMID 21557330
- TRAC (T cell receptor alpha constant): ExTRI2; PMID 36382633, 37365642
- GSTA1 (glutathione S-transferase alpha 1): ExTRI2; PMID 16608920
- MSLN (mesothelin): ExTRI2; PMID 33738341, 30260046, 31883066, 24579088, 31980173, 31983398, 37581231, 33795386 and 3 more
- F7 (coagulation factor VII): ExTRI2; PMID 12871323
- CCNG2 (cyclin G2): ExTRI2; PMID 21557330
- ABCB6 (ATP binding cassette subfamily B member 6 (LAN blood group)): ExTRI2; PMID 28970358
- GUCY2C (guanylate cyclase 2C): ExTRI2; PMID 29615399
- CD52 (CD52 molecule): ExTRI2; PMID 33526841
- GPRC5D (G protein-coupled receptor class C group 5 member D): ExTRI2; PMID 34322356, 30918115, 31847470, 35748592
- GSK3B (glycogen synthase kinase 3 beta): ExTRI2; PMID 33332989
- FGFR4 (fibroblast growth factor receptor 4): ExTRI2; PMID 37774704, 35877472
- TRBV20OR9-2 (T cell receptor beta variable 20/OR9-2 (non-functional)): ExTRI2; PMID 28237835
- IL1RAP (interleukin 1 receptor accessory protein): ExTRI2; PMID 36773434, 37173386
- EPHA2 (EPH receptor A2): ExTRI2; PMID 36875891, 7715662, 33320196, 29552579
- PTHLH (parathyroid hormone like hormone): ExTRI2; PMID 10708570
- DNAJB8 (DnaJ heat shock protein family (Hsp40) member B8): ExTRI2; PMID 36526673
- BSG (basigin (Ok blood group)): ExTRI2; PMID 35659513, 32968061
- CLDN6 (claudin 6): ExTRI2; PMID 31896660, 10259899, 37872225
- CLEC12A (C-type lectin domain family 12 member A): ExTRI2; PMID 37442676, 35799191
- IL13 (interleukin 13): ExTRI2; PMID 37894718
- CD47 (CD47 molecule): ExTRI2; PMID 33614914
- GSTK1 (glutathione S-transferase kappa 1): ExTRI2; PMID 23327618
- GDF15 (growth differentiation factor 15): ExTRI2; PMID 30102401
- SLAMF7 (SLAM family member 7): ExTRI2; PMID 34322356, 31847470
- PROM1 (prominin 1): ExTRI2; PMID 28836469
- POR (cytochrome p450 oxidoreductase): ExTRI2; PMID 28903501
- BCRP1 (BCR pseudogene 1): ExTRI2; PMID 36857429, 36402040
- F2R (coagulation factor II thrombin receptor): ExTRI2; PMID 37667257
- FCGR1A (Fc gamma receptor Ia): ExTRI2; PMID 34864808
- PDPN (podoplanin): ExTRI2; PMID 32858947, 37952507
